# Targets of PAF1

Organism: Saccharomyces cerevisiae S288C
Source: Saccharomyces Genome Database

Targets (53):
- RER2 (YBR002C), ditrans,polycis-polyprenyl diphosphate synthase: chromatin immunoprecipitation-chip, cellular response to heat
- CST26 (YBR042C), putative acyltransferase: chromatin immunoprecipitation-chip, cellular response to heat
- ILV6 (YCL009C), acetolactate synthase regulatory subunit: chromatin immunoprecipitation-chip, cellular response to heat
- NFS1 (YCL017C), cysteine desulfurase: chromatin immunoprecipitation-chip, cellular response to heat
- AAD3 (YCR107W), putative aryl-alcohol dehydrogenase: chromatin immunoprecipitation-chip, cellular response to heat
- NTH1 (YDR001C), alpha,alpha-trehalase NTH1: chromatin immunoprecipitation-chip, cellular response to heat
- TRP1 (YDR007W), phosphoribosylanthranilate isomerase TRP1: chromatin immunoprecipitation-chip, cellular response to heat
- RRP8 (YDR083W), 25S rRNA (adenine645-N1)-methyltransferase: chromatin immunoprecipitation-chip, cellular response to heat
- TRS85 (YDR108W), Trs85p: chromatin immunoprecipitation-chip, cellular response to heat
- SSY1 (YDR160W), Ssy1p: chromatin immunoprecipitation-chip, cellular response to heat
- MFA1 (YDR461W), mating pheromone a: chromatin immunoprecipitation-chip, cellular response to heat
- GIN4 (YDR507C), protein kinase GIN4: chromatin immunoprecipitation-chip, cellular response to heat
- EMP65 (YER140W), Emp65p: chromatin immunoprecipitation-chip, cellular response to heat
- WWM1 (YFL010C), Wwm1p: chromatin immunoprecipitation-chip, cellular response to heat
- HXT10 (YFL011W), hexose transporter HXT10: chromatin immunoprecipitation-chip, cellular response to heat
- PEX14 (YGL153W), Pex14p: chromatin immunoprecipitation-chip, cellular response to heat
- YGR210C, uncharacterized protein: chromatin immunoprecipitation-chip, cellular response to heat
- PUP2 (YGR253C), proteasome core particle subunit alpha 5: chromatin immunoprecipitation-chip, cellular response to heat
- AIM17 (YHL021C), Aim17p: chromatin immunoprecipitation-chip, cellular response to heat
- YRB2 (YIL063C), Yrb2p: chromatin immunoprecipitation-chip, cellular response to heat
- HPM1 (YIL110W), protein-histidine N-methyltransferase: chromatin immunoprecipitation-chip, cellular response to heat
- HOS4 (YIL112W), Hos4p: chromatin immunoprecipitation-chip, cellular response to heat
- SGN1 (YIR001C), Sgn1p: chromatin immunoprecipitation-chip, cellular response to heat
- TDA4 (YJR116W), Tda4p: chromatin immunoprecipitation-chip, cellular response to heat
- SSH4 (YKL124W), Ssh4p: chromatin immunoprecipitation-chip, cellular response to heat
- EMP46 (YLR080W), Emp46p: chromatin immunoprecipitation-chip, cellular response to heat
- SYM1 (YLR251W), ethanol metabolism protein: chromatin immunoprecipitation-chip, cellular response to heat
- FMP27 (YLR454W), Fmp27p: chromatin immunoprecipitation-chip, cellular response to heat
- ATR1 (YML116W), borate transporter: chromatin immunoprecipitation-chip, cellular response to heat
- CDC5 (YMR001C), polo kinase CDC5: chromatin immunoprecipitation-chip, cellular response to heat
- MMT1 (YMR177W), Mmt1p: chromatin immunoprecipitation-chip, cellular response to heat
- SAM50 (YNL026W), SAM complex subunit SAM50: chromatin immunoprecipitation-chip, cellular response to heat
- POL1 (YNL102W), DNA-directed DNA polymerase alpha catalytic subunit POL1: chromatin immunoprecipitation-chip, cellular response to heat
- EMW1 (YNL313C), tetratricopeptide repeat-containing protein EMW1: chromatin immunoprecipitation-chip, cellular response to heat
- ARE2 (YNR019W), sterol acyltransferase: chromatin immunoprecipitation-chip, cellular response to heat
- GRE2 (YOL151W), methylglyoxal reductase (NADPH-dependent) GRE2: chromatin immunoprecipitation-chip, cellular response to heat
- ARF3 (YOR094W), Arf family GTPase ARF3: chromatin immunoprecipitation-chip, cellular response to heat
- TRS33 (YOR115C), Trs33p: chromatin immunoprecipitation-chip, cellular response to heat
- PNS1 (YOR161C), Pns1p: chromatin immunoprecipitation-chip, cellular response to heat
- ODC2 (YOR222W), mitochondrial 2-oxodicarboxylate carrier: chromatin immunoprecipitation-chip, cellular response to heat
- WTM1 (YOR230W), transcriptional modulator: chromatin immunoprecipitation-chip, cellular response to heat
- YOR338W, uncharacterized protein: chromatin immunoprecipitation-chip, cellular response to heat
- TGS1 (YPL157W), RNA methyltransferase: chromatin immunoprecipitation-chip, cellular response to heat
- AIM44 (YPL158C), Aim44p: chromatin immunoprecipitation-chip, cellular response to heat
- MRX4 (YPL168W), Mrx4p: chromatin immunoprecipitation-chip, cellular response to heat
- USV1 (YPL230W), Usv1p: chromatin immunoprecipitation-chip, cellular response to heat
- HSP82 (YPL240C), Hsp90 family chaperone HSP82: chromatin immunoprecipitation-chip, cellular response to heat
- VIK1 (YPL253C), Vik1p: chromatin immunoprecipitation-chip, cellular response to heat
- HFI1 (YPL254W), Hfi1p: chromatin immunoprecipitation-chip, cellular response to heat
- HOS1 (YPR068C), histone deacetylase: chromatin immunoprecipitation-chip, cellular response to heat
- SRP54 (YPR088C), RNA-binding signal recognition particle subunit SRP54: chromatin immunoprecipitation-chip, cellular response to heat
- DBF20 (YPR111W), serine/threonine-protein kinase DBF20: chromatin immunoprecipitation-chip, cellular response to heat
- MSS18 (YPR134W), Mss18p: chromatin immunoprecipitation-chip, cellular response to heat

Regulator gene: YBR279W, Paf1p
